An enzyme class
Reactions measured:
- UDPglucose + Zeatin <-> UDP + O-beta-D-Glucosylzeatin
- UDP-D-glucose + Zeatin <-> UDP + O-beta-D-Glucosylzeatin
- UDP-D-xylose + Zeatin <-> UDP + O-beta-D-Xylosylzeatin

EC 2.4.1.203, trans-zeatin O-beta-D-glucosyltransferase (SABIO-RK enzyme)
Other names: UDP-glucose:trans-zeatin O-beta-D-glucosyltransferase; zeatin O-beta-D-glucosyltransferase; uridine diphosphoglucose-zeatin O-glucosyltransferase; zeatin O-glucosyltransferase
Class: Transferases > Glycosyltransferases > Hexosyltransferases